MNXR106369: 1-O-sinapoyl-beta-D-glucose:1-O-sinapoyl-beta-D-glucose 1-O-sinapoyltransferase

Reaction: 2 1-O-(trans-sinapoyl)-beta-D-glucose = D-glucose + 1,2-di-O-sinapoyl beta-D-glucose
Mass and charge balanced.
Compounds:
- 1-O-(trans-sinapoyl)-beta-D-glucose (MNXM1106720; chebi:16546), C17H22O10, charge 0, SMILES COC1=CC(/C=C/C(=O)O[C@@H]2O[C@H](CO)[C@@H](O)[C@H](O)[C@H]2O)=CC(OC)=C1O
- D-glucose (MNXM1364061; chebi:4167), C6H12O6, charge 0, SMILES OC[C@H]1OC(O)[C@H](O)[C@@H](O)[C@@H]1O
- 1,2-di-O-sinapoyl beta-D-glucose (MNXM4216; chebi:27993), C28H32O14, charge 0, SMILES COC1=CC(/C=C/C(=O)O[C@@H]2O[C@H](CO)[C@@H](O)[C@H](O)[C@H]2OC(=O)/C=C/C2=CC(OC)=C(O)C(OC)=C2)=CC(OC)=C1O
EC numbers: 2.3.1.103 (sinapoylglucose--sinapoylglucose O-sinapoyltransferase)

The same reaction in each source database:
- KEGG R00063 (1-O-sinapoyl-beta-D-glucose:1-O-sinapoyl-beta-D-glucose 1-O-sinapoyltransferase; 1-O-(4-hydroxy-3,5-dimethoxycinnamoyl)-beta-D-glucoside:1-O-(4-hydroxy-3,5-dimethoxycinnamoyl-beta-D-glucoside 1-O-sinapoyltransferase): 2 1-O-Sinapoyl-beta-D-glucose <=> 1,2-Bis-O-sinapoyl-beta-D-glucose + D-Glucose
- MetaCyc 2.3.1.103-RXN: 2 1-O-sinapoyl-beta-D-glucose => 1,2-di-O-sinapoyl-beta-D-glucose + D-glucopyranose
- Rhea 22664: 2 1-O-(trans-sinapoyl)-beta-D-glucose = 1,2-di-O-sinapoyl beta-D-glucose + D-glucose
- ModelSEED rxn00046 (1-O-sinapoyl-beta-D-glucose:1-O-sinapoyl-beta-D-glucose 1-O-sinapoyltransferase; 1-O-(4-Hydroxy-3,5-dimethoxycinnamoyl)-beta-D-glucoside:1-O-(4-; 1-O-(4-hydroxy-3,5-dimethoxycinnamoyl)-beta-D-glucoside:1-O-(4-hydroxy-3,5-dimethoxycinnamoyl-beta-D-glucoside 1-O-sinapoyltransferase; R00063; hydroxy-3,5-dimethoxycinnamoyl)-beta-D-glucoside): 2 1-O-Sinapoyl-beta-D-glucose = D-Glucose + 1,2-Bis-O-sinapoyl-beta-D-glucoside
